acifluorfen-methyl
Homo sapiens, Comparative Toxicogenomics Database, MeSH C064882

Acifluorfen-methyl binds to protein:
- CAT, ERBB2, HPGDS (PMID 32278787)

Interactions in context:
- Dihydrotestosterone inhibits the reaction [acifluorfen-methyl results in increased activity of AR protein] (PMID 15064155)
- acifluorfen-methyl binds to and results in increased activity of NR1I2 protein (PMID 21115097)
